# RspR regulon

Organism: Citrobacter koseri ATCC BAA-895
Source: RegPrecise 3
Regulator type: Transcription factor
Regulation mode: repressor
Size: 7 genes in 2 operons
Method: comparative genomics reconstruction; positions are relative to the first gene's start codon

Regulated operons:
Operon uxaC2-COG2211-rspD
  Site: TACACTTGTATGGTAGTAGA at -133 (score 5.6)
  uxaC2 (CKO_03735): Uronate isomerase (EC 5.3.1.12)
  COG2211 (CKO_03734): Oligogalacturonide transporter
  rspD (CKO_03733): D-mannonate oxidoreductase (EC 1.1.1.57)
Operon rspA-rspB-rspC-rspD
  Site: TATACTTGTATGGTAGTAGT at -70 (score 5.8)
  rspA (CKO_01575): D-mannonate dehydratase (EC 4.2.1.8), COG4948 family
  rspB (CKO_01574): L-gulonate dehydrogenase, COG1063 family
  rspC (CKO_01573): Putative gulonate transporter, MFS superfamily, COG2271 family
  rspD (CKO_01572): D-mannonate oxidoreductase (EC 1.1.1.57)

Biological process: L-gulonate utilization
Effector: L-gulonate; D-mannonate
Regulator family: GntR/Others
Regulator locus tag: CKO_01570
Regulog: RspR - Enterobacteriales
